Ndufb9 (MGI:MGI:1913468)
Organism: Mus musculus
Type: Gene Ontology causal activity model

Other statements:
- Ndufb9 (located in mitochondrial inner membrane) [high throughput direct assay: PMID 12865426]
- Ndufb9 (located in mitochondrion (part of brain)) [high throughput direct assay: PMID 14651853]
- Ndufb9 (located in mitochondrion (part of heart)) [high throughput direct assay: PMID 14651853]
- Ndufb9 (located in mitochondrion (part of liver)) [high throughput direct assay: PMID 14651853]
- Ndufb9 (located in mitochondrion (part of metanephros)) [high throughput direct assay: PMID 14651853]
- Ndufb9 (located in mitochondrion) [high throughput direct assay: PMID 18614015]